DRD4: innate immunity interactions
Curated in InnateDB. Organism: Homo sapiens.

- DRD4 physically associates with KCNJ3 (physical association). coimmunoprecipitation, fibroblast, kidney, PMID 12297500
- DRD4 physically associates with KCNJ5 (physical association). coimmunoprecipitation, fibroblast, kidney, PMID 12297500
- DRD4 physically associates with KCNJ6 (physical association). coimmunoprecipitation, fibroblast, kidney, PMID 12297500
- DRD4 physically associates with KCNJ9 (physical association). coimmunoprecipitation, fibroblast, kidney, PMID 12297500